EC 3.6.4.13: RNA helicase (BRENDA) (part 6 of 13)
Reaction: a nucleoside triphosphate + H2O = a nucleoside diphosphate + phosphate

Function:
- DHX8 is composed of a highly variable N-terminal domain, and a conserved C-terminal helicase domain. The latter contains two RecA domains, RecA1 and RecA2, that form the helicase core and contain up to 12 characteristic motifs that participate in ATP binding and hydrolysis, RNA binding and helicase activity. In addition to the RecA domains, the DHX8 helicase domain contains C-terminally located winged-helix (WH), ratchet-like and oligonucleotide binding (OB)-fold domains. RNA-bound DHX8DELTA547-A6 structure represents a state in the RNA translocation mechanism immediately following ADP release and shows extensive flexibility in the conserved DEAH motif and P-loop, which may facilitate nucleotide release. Compared with other helicase structures, DHX8DELTA547-A6 reveals unexpected differences in the interactions between the RNA substrate and the DEAH-specific hook-turn motif; Homo sapiens [Felisberto-Rodrigues 2019]
- DHX9 is characterized by two copies of a double-stranded RNA binding domain (DSRM) at the N-terminus, a helicase core domain (HrpA) in the central region, and an RGG-rich region at the carboxyl terminus, which confers both RNA and DNA helicase activities; Mus musculus [Leone 2017]
- RNA helicase A contains two double-stranded RNA binding domains (dsRBD1 and dsRBD2) at the N-terminus. Each dsRBD contains two invariant lysine residues critical for the binding of isolated dsRBDs to RNA. The conserved lysine residues of dsRBDs play critical roles in the promotion of HIV-1 production by RNA helicase A; Homo sapiens [Xing 2014]
- RNA loading mechanism of Prp43, overview. Prp43 binds RNA in a sequence-independent fashion. Analysis of crystal structures of Prp43 complexes in different functional states and the analysis of structure-based mutants providing insights into the unwinding and loading mechanism of RNAs. The Prp43-ATP-analogue-RNA complex shows the localization of the RNA inside a tunnel formed by the two RecA-like and C-terminal domains. In the ATP-bound state this tunnel can be transformed into a groove prone for RNA binding by large rearrangements of the C-terminal domains. Several conformational changes between the ATP- and ADP-bound states explain the coupling of ATP hydrolysis to RNA translocation, mainly mediated by a beta-turn of the RecA1 domain containing the identified RF motif. This mechanism is clearly different to those of other RNA helicases. Prp43 adopts an open conformation after ATP binding and switches into the closed conformation after binding to RNA. Active site structures, localization of the Hook-Turn in the RecA1 domain and of the Hook-Loop in the RecA2 domain in the ctPrp43DELTAN-U7-ADP-BeF3- complex structure; Thermochaetoides thermophila [Tauchert 2017]
- a conserved structural element in the RNA helicase UPF1 regulates its catalytic activity in an isoform-specific manner. UPF1 molecular mechanisms, catalytic activity and regulation, overview. The regulatory loop in isoform 1 (UPF1_1) is 11 residues longer than that of isoform 2 (UPF1_2). This small insertion in UPF11 leads to a 2fold increase in its translocation and ATPase activities. Structure analysis and comparisons of wild-type and mutant forms of the two isozymes, detailed overview; Homo sapiens [Gowravaram 2018]
- domain organization of RH3 protein; Zea mays [Asakura 2012]
- domain organization of RH3 protein. RH3 and ClpR2 interact genetically, but RH3 is unlikely to be a substrate for the Clp protease; Arabidopsis thaliana [Asakura 2012]
- influenza A virus likely uses the DDX21-NS1 interaction not only to overcome restriction but also to regulate the viral life cycle; Homo sapiens [Chen 2014]
- modeling of the late phases of nonsense-mediated mRNA decay; Homo sapiens [Fiorini 2015]
- molecular mechanism of dsRNA unwinding by yeast Mss116p helicase, overview; Saccharomyces cerevisiae [Leitao 2015]
- mutational analysis shows that only the C-terminus of the RNA helicase CshA, representing the highly variable region of the molecule, is necessary for binding to sarA mRNA; Staphylococcus aureus [Kim 2016]
- structure-function analysis of Frh, three-dimensional structure modelling, detailed overview. Structure comparisons to the yeast homologue Mtr4 reveal structure differences and the distinct role of FRH in the clock. The KOW module at an exposed position within a positively charged patch of residues that include K811, K731, R812, K766, R806, K739, R831, R832, and K824. Key residues for FRH function are: K208 and S324 compose the ATP-binding site, E294 lies between the ADP and RNA pockets and participates in ATP hydrolysis, P871 resides in the elbow region of the arch domain. K811, R806, R712, and K766 contribute to a positively charged surface on the KOW domain module. R806H disrupts the clock. Q131, G132, and V142 in the N-terminus provide interactions to the helicase RecA domains. Analysis of interactions analysis of the N-terminal FRQ interaction region, and of interactions of the KOW module with clock components; Neurospora crassa [Conrad 2016]
- the C-terminal domain of Ded1 (amino acids 536-604) is a low complexity sequence that is necessary for the interaction with eIF4G1 and for self-association and the formation of Ded1 oligomers; Saccharomyces cerevisiae [Aryanpur 2019]
- the C-terminal region of the RNA helicase CshA is required for the interaction with the degradosome and turnover of bulk RNA in the opportunistic pathogen Staphylococcus aureus. Half-lives of diverse RNAs in the wild-type and mutant CshA strains, correlation of half life and steady-state levels, detailed overview; Staphylococcus aureus [Giraud 2015]
- the DEAD motif is critical for T3SS gene expression. DeaD-dependent activation of ExsA translation is specific to the exsA coding sequence and native Shine-Dalgarno sequence; Pseudomonas aeruginosa [Intile 2015]
- the N-terminal RecA-like domain 1 (amino acids 1-211) of DEAD-box RNA helicase CshA adopts a conserved alpha/beta RecA-like structure with seven parallel strands surrounded by nine alpha-helices. The Q motif and motif I are responsible for the binding of the adenine group and phosphate group of AMP, respectively. Motif I undergoes a conformational change upon AMP binding. Essential roles of Phe22 in the Q motif and Lys52 in motif I for binding ATP, indicating a conserved substrate-binding mechanism in SaCshA compared with other DEAD-box RNA helicases. Structure comparisons, overview; Staphylococcus aureus [Chen 2018]
- the RecA catalytic core houses DbpA's ATPase and helicase activities. DbpA contains an RNA binding domain, responsible for tight binding of DbpA to hairpin 92 of 23S ribosomal RNA, and a RecA-like catalytic core responsible for double-helix unwinding; Escherichia coli [Moore 2017]
- the SF1 core of Aquarius consists of two RecA-like domains, an alpha-helical stalk and a beta-barrel domain. The canonical sequence motifs of RNA helicases are conserved, and the ATP analogue binds with the adenine sandwiched between Leu1157 and Ile800. The amino group of the adenine is recognized by Gln806 from the Q motif, a distinctive feature of helicases able to use only ATP. The space between the RecA1, RecA2, beta-barrel and a domain that we denote as an armadillo (ARM) domain is filled by the so-called stalk, a structural unit encompassing 125 residues (416-492 and 660-710) exhibiting helixadces, extensive coils and loops. The large surfaces that the stalk shares with other domains suggest that it has a key architectural role. Notably, numerous large hydrophobic residues that mediate these contacts are highly conxadserved. Aquarius's ARM domain is required for intron-binding complex (IBC) formation; Homo sapiens [De 2015]
- the long, flexible C-terminal regions of CsdA are essential for high enzymatic activity and strong RNA-binding affinity, and the RNA-binding domain prefers binding single-stranded G-rich RNA. CsdA functions as a stable dimer at low temperature. The C-terminal regions are critical for RNA binding and efficient enzymatic activities. CsdA_RBD can specifically bind to the regions with a preference for single-stranded G-rich RNA, which may help to bring the helicase core to unwind the adjacent duplex, structure of dimeric RNA helicase CsdA and indispensable role of its C-terminal regions, overview; Escherichia coli [Xu 2017]
- the structure of Brr2 differs decisively from that of other spliceosomal helicases, enzyme structure analysis, detailed overview. Comparison of human and yeast enzymes, comparative modeling; Homo sapiens [Absmeier 2016]
- the structure of Brr2 differs decisively from that of other spliceosomal helicases, enzyme structure analysis, detailed overview. Comparison of human and yeast enzymes, comparative modeling. Analysis of the mechanism of spliceosome activation using multi-wavelength single-molecule co-localization spectroscopy demonstrates that after tri-snRNP binding, the spliceosome can either proceed to activation or release U4 and U5 snRNAs. The ATP-dependent loss of U4 and U5 snRNAs is suggested to represent Prp28-mediated displacement of the tri-snRNP; Saccharomyces cerevisiae [Absmeier 2016]
- evolution (Brr2 is an RNA helicase belonging to the Ski2-like subfamily); Homo sapiens [Iwatani-Yoshihara 2017]
- evolution (ChlR1 is a superfamily 2 DNA helicase that contains a conserved iron-sulfur domain. In humans exist four iron-sulfur DNA helicases, XPD, FANCJ, RTEL1, and ChlR1, that are implicated in autosomal recessive genetic diseases); Homo sapiens [Guo 2015]
- evolution (CshA is a DEAD-box RNA helicase that belongs to the DExD/H-box family of proteins, which generally have an RNA-dependent ATPase activity); Staphylococcus aureus [Chen 2018]
- evolution (DDX5 (p68) and DDX17 (p72) belong to the large family of evolutionarily conserved DEAD box RNA helicases. The regulatory activity of DDX5 and DDX17 in transcription is conserved throughout evolution. Possible evolutionary divergence of the insulation process between drosophila and mammals); Drosophila melanogaster, Mus musculus, Homo sapiens [Giraud 2018]
- evolution (DDX5 (p68) and DDX17 (p72) belong to the large family of evolutionarily conserved DEAD box RNA helicases.The regulatory activity of DDX5 and DDX17 in transcription is conserved throughout evolution. Possible evolutionary divergence of the insulation process between drosophila and mammals); Mus musculus [Giraud 2018]
- evolution (DEAD-box proteins belong to a ubiquitous family of RNA helicases, which are widely found from prokaryotes to eukaryotes and participate in multiple cellular processes, such as premRNA splicing, translation initiation, modulating RNA-protein complexes, RNA decay, and ribosome biogenesis. Sequence alignment and architecture of different DEAD-Box proteins, overview); Escherichia coli [Xu 2017]
- evolution (DEAD-box proteins comprise the largest family of RNA helicases in plants, and exist in most organisms. They possess 12 conserved motifs that are involved in ATPase, helicase, and RNA binding activities, and participate in a variety of RNA-associated events from transcription to RNA decay. Some DEAD-box proteins are involved in the regulation of plant growth and development through ribosome biogenesis. Phylogenetic analysis, and evolutionary and functional relationships of AtRH7. AtRH7 belongs to a family whose members are involved in rRNA and mRNA processing. AtRH7 shares a conserved function with Escherichia coli enzyme CsdA under cold conditions); Arabidopsis thaliana [Liu 2016]
- evolution (DHX9 belongs to the DExH/RHA family of helicase superfamily 2); Mus musculus [Leone 2017]
- evolution (ISE2 is a non-canonical Ski2-like RNA helicase that represents a separate sub-clade unique to green photosynthetic organisms. ISE2's evolutionary conservation may be explained by its numerous roles in regulating chloroplast gene expression); Arabidopsis thaliana [Bobik 2017]
- evolution (RNA helicase A (RHA) as a member of the DExH/D-box subgroup of helicase superfamily II); Homo sapiens [Xie 2018]
- evolution (RNA helicase A (RHA) is a DExH-box RNA helicase); Homo sapiens [Erkizan 2015]
- evolution (RNA helicase p68 or DEAD (Asp-Glu-Ala-Asp) box polypeptide 5 (DDX5) is a unique member of the highly conserved protein family, which is involved in a broad spectrum of biological processes, including transcription, translation, precursor messenger RNA processing or alternative splicing, and microRNA (miRNA) processing); Homo sapiens [Hashemi 2019]
- evolution (RNA helicases are a large family of enzymes including evolutionarily conserved Hel-1); Caenorhabditis elegans [Seo 2015]
- evolution (SF2 helicases can be grouped into 5 families, 3 of which are represented among the spliceosomal remodeling enzymes: 3 DEAD box proteins (Prp5, Sup2/UAP56, Prp28) act during initial spliceosome assembly and activation, a single Ski2-like helicase (Brr2) is involved in spliceosome activation and 4 DEAH/RHA enzymes (Prp2, Prp16, Prp22, Prp43) are required during spliceosome activation, catalysis and disassembly); Homo sapiens, Saccharomyces cerevisiae [Absmeier 2016]
- evolution (UPF1 exists as two alternatively-spliced isoforms in mammals, which differ only in the length of this regulatory loop); Homo sapiens [Gowravaram 2018]
- evolution (binding of the Prp8 Jab1 C-terminal tail at the Brr2 RNA binding tunnel is evolutionarily conserved); Homo sapiens, Thermochaetoides thermophila [Absmeier 2017]
- evolution (enzyme DHX34 belongs to the DExH/D box family of proteins); Homo sapiens [Hug 2014]
- evolution (helicase Prp43 is an outstanding member of the DEAH-box subfamily since it has implications in different substantive cellular processes); Thermochaetoides thermophila [Tauchert 2017]
- evolution (overall RNA binding mode is conserved between DHX8 and related SF2 helicases); Homo sapiens [Felisberto-Rodrigues 2019]
- evolution (the RNA helicase ubiquitous group of proteins is found in all the kingdoms of life, ranging from viruses to mammals, and it is closely related to DNA helicases. RNA helicases are included in five of the six nucleic acid helicase superfamilies. RNA helicases belonging to superfamilies SF3, SF4, and SF5 are oligomeric proteins (mostly hexamers), being typically encoded by genomes of viruses or bacteria. Superfamilies SF1 and SF2 of RNA helicases are non-oligomeric proteins, containing a conserved bi-lobular core composed by two RecA-like domains as a central structure. Several sub-families of RNA helicases are also defined on the basis of their sequence conservation and biological activity. Human RNA helicases are included in five different sub-families: Upf1-like, DEAD-box, DEAH-RHA, RIG-I like and Ski2-like proteins. The Upf1-like sub-family belongs to the SF1 superfamily, and includes a group of enzymes involved in RNA metabolism centered in processes like splicing or nonsense-mediated decay. The SF2 superfamily includes five different sub-families of RNA helicases: DEAD-box helicases, DEAH-RHA helicases, RIG-I like proteins, Ski2-like proteins and the NS3/NPH-II subfamily. SF1 and SF2 RNA helicases have other variable accessory domains located around their structural cores which frequently contain specific additional functionalities such as DNA-binding, protein-binding or oligomerization. Structure-function relationships of the most widely-studied families of RNA helicases: the DEAD-box, RIG-I-like and viral NS3 classes, overview); Homo sapiens [Leitao 2015]
- evolution (the RNA helicase ubiquitous group of proteins is found in all the kingdoms of life, ranging from viruses to mammals, and it is closely related to DNA helicases. RNA helicases are included in five of the six nucleic acid helicase superfamilies. RNA helicases belonging to superfamilies SF3, SF4, and SF5 are oligomeric proteins (mostly hexamers), being typically encoded by genomes of viruses or bacteria. Superfamilies SF1 and SF2 of RNA helicases are non-oligomeric proteins, containing a conserved bi-lobular core composed by two RecA-like domains as a central structure. Several sub-families of RNA helicases are also defined on the basis of their sequence conservation and biological activity. Human RNA helicases are included in five different sub-families: Upf1-like, DEAD-box, DEAH-RHA, RIG-I like and Ski2-like proteins. The Upf1-like sub-family belongs to the SF1 superfamily, and includes a group of enzymes involved in RNA metabolism centered in processes like splicing or nonsense-mediated decay. The SF2 superfamily includes five different sub-families of RNA helicases: DEAD-box helicases, DEAH-RHA helicases, RIG-I like proteins, Ski2-like proteins and the NS3/NPH-II subfamily. SF1 and SF2 RNA helicases have other variable accessory domains located around their structural cores which frequently contain specific additional functionalities such as DNA-binding, protein-binding or oligomerization. Structure-function relationships of the most widely-studied families of RNA helicases: the DEAD-box, RIG-I-like and viral NS3 classes, overview. Enzyme NS3 falls within NS3/NPH-II subfamily of SF2 helicase superfamily); Dengue virus, Yellow fever virus, Hepacivirus C, Japanese encephalitis virus, Murray Valley encephalitis virus, Kunjin virus [Leitao 2015]
- evolution (the RNA helicase ubiquitous group of proteins is found in all the kingdoms of life, ranging from viruses to mammals, and it is closely related to DNA helicases. RNA helicases are included in five of the six nucleic acid helicase superfamilies. RNA helicases belonging to superfamilies SF3, SF4, and SF5 are oligomeric proteins (mostly hexamers), being typically encoded by genomes of viruses or bacteria. Superfamilies SF1 and SF2 of RNA helicases are non-oligomeric proteins, containing a conserved bi-lobular core composed by two RecA-like domains as a central structure. Several sub-families of RNA helicases are also defined on the basis of their sequence conservation and biological activity. Human RNA helicases are included in five different sub-families: Upf1-like, DEAD-box, DEAH-RHA, RIG-I like and Ski2-like proteins. The Upf1-like sub-family belongs to the SF1 superfamily, and includes a group of enzymes involved in RNA metabolism centered in processes like splicing or nonsense-mediated decay. The SF2 superfamily includes five different sub-families of RNA helicases: DEAD-box helicases, DEAH-RHA helicases, RIG-I like proteins, Ski2-like proteins and the NS3/NPH-II subfamily. SF1 and SF2 RNA helicases have other variable accessory domains located around their structural cores which frequently contain specific additional functionalities such as DNA-binding, protein-binding or oligomerization. Structure-function relationships of the most widely-studied families of RNA helicases: the DEAD-box, RIG-I-like and viral NS3 classes, overview. RIG-I falls within the Dicer-RIG-I clade of the superfamily 2 helicases); Homo sapiens [Leitao 2015]
- evolution (the RNA helicase ubiquitous group of proteins is found in all the kingdoms of life, ranging from viruses to mammals, and it is closely related to DNA helicases. RNA helicases are included in five of the six nucleic acid helicase superfamilies. RNA helicases belonging to superfamilies SF3, SF4, and SF5 are oligomeric proteins (mostly hexamers), being typically encoded by genomes of viruses or bacteria. Superfamilies SF1 and SF2 of RNA helicases are non-oligomeric proteins, containing a conserved bi-lobular core composed by two RecA-like domains as a central structure. Several sub-families of RNA helicases are also defined on the basis of their sequence conservation and biological activity. The Upf1-like sub-family belongs to the SF1 superfamily, and includes a group of enzymes involved in RNA metabolism centered in processes like splicing or nonsense-mediated decay. The SF2 superfamily includes five different sub-families of RNA helicases: DEAD-box helicases, DEAH-RHA helicases, RIG-I like proteins, Ski2-like proteins and the NS3/NPH-II subfamily. SF1 and SF2 RNA helicases have other variable accessory domains located around their structural cores which frequently contain specific additional functionalities such as DNA-binding, protein-binding or oligomerization. Structure-function relationships of the most widely studied families of RNA helicases: the DEAD-box, RIG-I-like and viral NS3 classes, detailed overview); Saccharomyces cerevisiae, Neurospora crassa [Leitao 2015]
- evolution (the enzyme is a member of the DEAD box family of RNA helicases that have roles in mRNA degradation and ribosome biogenesis, an additional role in gene regulation is determined for bacteria. DEAD box helicases are thought to promote translation by enhancing ribosomal recruitment); Pseudomonas aeruginosa [Intile 2015]
- evolution (the putative ATP-dependent RNA helicase and is a member of the DEAD-box family of SF2, superfamily 2, phylogenetic tree and analysis); Triticum aestivum [Zhang 2014]
- malfunction (AtRH3 null mutants are embryo lethal, whereas a weak allele results in pale-green seedlings with defects in splicing of several group II introns and rRNA maturation as well as reduced levels of assembled ribosomes,phenotype overview); Arabidopsis thaliana [Asakura 2012]
- malfunction (C-terminal mutants of DED1 are defective in downregulating transxadlation following TORC1 inhibition using rapamycin. EIF4G1 normally dissociates from translation complexes and is degraded, and this process is attenuated in mutant cells. The repressive function of overexpressed Ded1 is partially dependent on the Ded1 C-terminal domain, which is a predicted low-complexity sequence that lies outside of the core helicase domains. Deletion of this domain (amino acids 536-604) substantially rescues growth inhibition on overexpression. Deletion of the Ded1 C-terminus confers resistance against small molecule growth inhibitor rapamycin, a specific inhibitor of TORC1); Saccharomyces cerevisiae [Aryanpur 2019]
- malfunction (DDX3 knockdown blocks the shuttling of DDX5 to the nucleus); Homo sapiens [Choi 2012]
- malfunction (RHAU knockdown by small interfering RNA (siRNA) results in a significant reduction in average telomere lengths supporting an impact of RHAU on telomerase function); Homo sapiens [Booy 2012]
- malfunction (a reduction in the phosphorylation of endogenous UPF1 protein is observed upon DHX34 depletion. The levels of UPF1 phosphorylation are rescued upon the expression of an shRNA-resistant wild-type DHX34 construct, but not by the ATPase-deficient DHX34 mutants (K191S or D279A), which affect ATP binding or ATP hydrolysis, respectively. Overexpression of DHX34 affects the recruitment of SMG9, a subunit of the SMG1c complex, as well as the DHX34-dependent recruitment of UPF2 and eIF4A3); Homo sapiens [Hug 2014]
- malfunction (a selected subset of RNAs is significantly stabilised in absence of the RNA helicase); Staphylococcus aureus [Giraud 2015]
- malfunction (a severe growth defect is observed in the cshA mutant compared with the parent when grown at 25°C but not at 37°C. Activation of MazFsa in the cshA mutant results in lower CFU per milliliter accompanied by a precipitous drop in viability (about 40%) compared to those of the parent and complemented strains. NanoString analysis reveals diminished expression of a small number of mRNAs and 22 small RNAs (sRNAs) in the cshA mutant versus the parent upon MazFsa induction, thus implying protection of these RNAs by CshA. In the case of the sRNA teg049 within the sarA locus, the protective effect is likely due to transcript stability as revealed by reduced half-life in the cshA mutant versus the parent. Mutation of cshA affects growth and cell viability); Staphylococcus aureus [Kim 2016]
- malfunction (an ATPase-deficient Aquarius mutant hinders splicing); Homo sapiens [De 2015]
- malfunction (an enzyme-defective strain is less motile due to downregulation of the major subunit of the flagellum, FlaA, caused by decreased flaA expression. Absence of helicase Lmo1722 decreases the fraction of 50S ribosomal subunits and mature 70S ribosomes and affects the processing of the 23S precursor rRNA. The ribosomal profile can be restored to wild-type levels in a DELTAlmo1722 strain expressing enzyme Lmo1722. Enzyme Lmo1722 lacking the C-terminus shows a reduced affinity for the 50S and 70S fractions); Listeria monocytogenes [Netterling 2012]
- malfunction (breaking the sequence of the interdomain peptide linker and inserting the 23 amino acids peptide segment causes a decrease in binding affinity, likely as a consequence of formation of non-native interaction between the insert peptide and the RNA molecule or other regions of the protein and not a consequence of disrupting native interactions between the DbpA RNA binding domain and the interdomain linker. The peptide extension is not effecting the formation of the proper ATP pocket, but the ATP turnover rate is affected by the peptide extension. Although the ATP turnover of the extended DbpA is reduced when compared to wild-type DbpA, extended DbpA is a much more efficient enzyme than many members of DEAD-box family of proteins. The reduction on the ATP turnover of the extended DbpA is a consequence of its decrease in binding affinity for RNA. The extension of the interdomain linker region has no effect on the ability of DbpA to perform its helicase function. Thus, the physical connection of DbpA RNA binding domain to the catalytic core is unimportant for the helicase activity of DbpA, suggesting the DbpA protein is a region-specific enzyme, which would unwind any double-helix substrate near hairpin 92); Escherichia coli [Moore 2017]
- malfunction (by using wild-type, helps mutant and overexpression lines of Arabidopsis, it is shown that, in the low-K+ condition, AtHELPS inhibits Arabidopsis seed germination via decreased K+ influx into roots. Expression of AKT1, CBL1, CBL9 and CIPK23 is regulated by AtHELPS under low-K+ stress); Arabidopsis thaliana [Xu 2011]
- malfunction (chloroplasts in leaves with reduced ISE2 expression show reduced thylakoid contents and increased stromal volume, indicative of defective development. Embryonic-lethal phenotype of Arabidopsis ise2 mutants. Changes observed in RNA editing in tissues with decreased ISE2 levels (ISE2-SUP leaves) are due to the specific effects of ISE2 and not due to general chlorosis, RNA editing is also measured in chlorotic leaves resulting from disruption of other genes); Arabidopsis thaliana [Bobik 2017]
- malfunction (conditional ablation of Supv3L1 in adult mice leads to premature aging phenotypes including loss of muscle mass and adipose tissue and severe skin abnormalities); Mus musculus [Paul 2010]
- malfunction (crhR deletion results in failure to cold acclimate: there is reduced growth at 24°C and marked impairment of growth at 20°C compared to wild-type. Using a proteomic approach differentially expressed proteins are identified); Synechocystis sp. [Rowland 2011]
- malfunction (ddx27 mutant zebrafish show skeletal muscle abnormalities and growth defects, but without significant expression changes in muscle progenitor cell markers, pax3 and pax7 during the embryonic stage. Significant downregulation of both pax7a and b is observed during the larval stage in ddx27 mutant zebrafish, and reduced Pax7-positive cell proliferation and impaired regeneration in Ddx27 deficiency. Concurrently, with a downregulation of pax3 and pax7a/b, high expression of myoD, myf5 and desmin in mutant muscles is observed suggesting a premature activation of the myogenic program in Ddx27 deficiency. Skeletal muscle hypotrophy and precocious differentiation occur in Ddx27 deficiency, and reduced contractile strength and prolonged muscle relaxation in Ddx27-deficient skeletal muscles. Ddx27 deficiency phenotype, detailed overview. Ddx27 deficiency perturbs the translation of specific subset of mRNA repertoires); Danio rerio [Bennett 2018]

References:
[Paul 2010] Paul, E.; Kielbasinski, M.; Sedivy, J.M.; Murga-Zamalloa, C.; Khanna, H.; Klysik, J.E. Widespread expression of the Supv3L1 mitochondrial RNA helicase in the mouse (2010), Transgenic Res., 19, 691-701.
[Xu 2011] Xu, R.R.; Qi, S.D.; Lu, L.T.; Chen, C.T.; Wu, C.A.; Zheng, C.C. A DExD/H box RNA helicase is important for K+ deprivation responses and tolerance in Arabidopsis thaliana (2011), FEBS J., 278, 2296-2306.
[Choi 2012] Choi, Y.J.; Lee, S.G. The DEAD-box RNA helicase DDX3 interacts with DDX5, co-localizes with it in the cytoplasm during the G2/M phase of the cycle, and affects its shuttling during mRNP export (2012), J. Cell. Biochem., 113, 985-996.
[Rowland 2011] Rowland, J.G.; Simon, W.J.; Prakash, J.S.; Slabas, A.R. Proteomics reveals a role for the RNA helicase crhR in the modulation of multiple metabolic pathways during cold acclimation of Synechocystis sp. PCC6803 (2011), J. Proteome Res., 10, 3674-3689.
[Booy 2012] Booy, E.P.; Meier, M.; Okun, N.; Novakowski, S.K.; Xiong, S.; Stetefeld, J.; McKenna, S.A. The RNA helicase RHAU (DHX36) unwinds a G4-quadruplex in human telomerase RNA and promotes the formation of the P1 helix template boundary (2012), Nucleic Acids Res., 40, 4110-4124.
[Xing 2014] Xing, L.; Niu, M.; Zhao, X.; Kleiman, L. Different activities of the conserved lysine residues in the double-stranded RNA binding domains of RNA helicase A in vitro and in the cell (2014), Biochim. Biophys. Acta, 1840, 2234-2243.
[Chen 2014] Chen, G.; Liu, C.H.; Zhou, L.; Krug, R.M. Cellular DDX21 RNA helicase inhibits influenza A virus replication but is counteracted by the viral NS1 protein (2014), Cell Host Microbe, 15, 484-493.
[Hug 2014] Hug, N.; Caceres, J.F. The RNA helicase DHX34 activates NMD by promoting a transition from the surveillance to the decay-inducing complex (2014), Cell Rep., 8, 1845-1856.
[Leitao 2015] Leitao, A.L.; Costa, M.C.; Enguita, F.J. Unzippers, resolvers and sensors: a structural and functional biochemistry tale of RNA helicases (2015), Int. J. Mol. Sci., 16, 2269-2293.
[Netterling 2012] Netterling, S.; Vaitkevicius, K.; Nord, S.; Johansson, J. A Listeria monocytogenes RNA helicase essential for growth and ribosomal maturation at low temperatures uses its C terminus for appropriate interaction with the ribosome (2012), J. Bacteriol., 194, 4377-4385.
[Guo 2015] Guo, M.; Hundseth, K.; Ding, H.; Vidhyasagar, V.; Inoue, A.; Nguyen, C.H.; Zain, R.; Lee, J.S.; Wu, Y. A distinct triplex DNA unwinding activity of ChlR1 helicase (2015), J. Biol. Chem., 290, 5174-5189.
[Fiorini 2015] Fiorini, F.; Bagchi, D.; Le Hir, H.; Croquette, V. Human Upf1 is a highly processive RNA helicase and translocase with RNP remodelling activities (2015), Nat. Commun., 6, 7581.
[Erkizan 2015] Erkizan, H.V.; Schneider, J.A.; Sajwan, K.; Graham, G.T.; Griffin, B.; Chasovskikh, S.; Youbi, S.E.; Kallarakal, A.; Chruszcz, M.; Padmanabhan, R.; Casey, J.L.; Ueren, A.; Toretsky, J.A. RNA helicase A activity is inhibited by oncogenic transcription factor EWS-FLI1 (2015), Nucleic Acids Res., 43, 1069-1080.
[Zhang 2014] Zhang, X.; Zhao, X.; Feng, C.; Liu, N.; Feng, H.; Wang, X.; Mu, X.; Huang, L.; Kang, Z. The cloning and characterization of a DEAD-Box RNA helicase from stress-responsive wheat (2014), Physiol. Mol. Plant Pathol., 88, 36-42.
[Asakura 2012] Asakura, Y.; Galarneau, E.; Watkins, K.P.; Barkan, A.; van Wijk, K.J. Chloroplast RH3 DEAD box RNA helicases in maize and Arabidopsis function in splicing of specific group II introns and affect chloroplast ribosome biogenesis (2012), Plant Physiol., 159, 961-974.
[Seo 2015] Seo, M.; Seo, K.; Hwang, W.; Koo, H.J.; Hahm, J.H.; Yang, J.S.; Han, S.K.; Hwang, D.; Kim, S.; Jang, S.K.; Lee, Y.; Nam, H.G.; Lee, S.J. RNA helicase HEL-1 promotes longevity by specifically activating DAF-16/FOXO transcription factor signaling in Caenorhabditis elegans (2015), Proc. Natl. Acad. Sci. USA, 112, E4246-E4255.
[Chen 2018] Chen, X.; Wang, C.; Zhang, X.; Tian, T.; Zang, J. Crystal structures of the N-terminal domain of the Staphylococcus aureus DEAD-box RNA helicase CshA and its complex with AMP (2018), Acta Crystallogr. Sect. F, 74, 704-709 .
[Felisberto-Rodrigues 2019] Felisberto-Rodrigues, C.; Thomas, J.C.; McAndrew, C.; Le Bihan, Y.V.; Burke, R.; Workman, P.; van Montfort, R.L.M. Structural and functional characterisation of human RNA helicase DHX8 provides insights into the mechanism of RNA-stimulated ADP release (2019), Biochem. J., 476, 2521-2543 .
[Xie 2018] Xie, Q.; Liu, J.; Shan, Y.; Wang, S.; Liu, F. Substrate determinants for unwinding activity of the DExH/D-Box protein RNA helicase A (2018), Biochemistry, 57, 6662-6668 .
[Moore 2017] Moore, A.F.; Gentry, R.C.; Koculi, E. DbpA is a region-specific RNA helicase (2017), Biopolymers, 107, e23001 .
[Giraud 2018] Giraud, G.; Terrone, S.; Bourgeois, C.F. Functions of DEAD box RNA helicases DDX5 and DDX17 in chromatin organization and transcriptional regulation (2018), BMB Rep., 51, 613-622 .
[Absmeier 2016] Absmeier, E.; Santos, K.F.; Wahl, M.C. Functions and regulation of the Brr2 RNA helicase during splicing (2016), Cell Cycle, 15, 3362-3377 .
[Absmeier 2017] Absmeier, E.; Becke, C.; Wollenhaupt, J.; Santos, K.F.; Wahl, M.C. Interplay of cis- and trans-regulatory mechanisms in the spliceosomal RNA helicase Brr2 (2017), Cell Cycle, 16, 100-112 .
[Tauchert 2017] Tauchert, M.J.; Fourmann, J.B.; Luehrmann, R.; Ficner, R. Structural insights into the mechanism of the DEAH-box RNA helicase Prp43 (2017), eLife, 6, e21510 .
[Conrad 2016] Conrad, K.S.; Hurley, J.M.; Widom, J.; Ringelberg, C.S.; Loros, J.J.; Dunlap, J.C.; Crane, B.R. Structure of the frequency-interacting RNA helicase a protein interaction hub for the circadian clock (2016), EMBO J., 35, 1707-1719 .
[Leone 2017] Leone, S.; Baer, D.; Slabber, C.F.; Dalcher, D.; Santoro, R. The RNA helicase DHX9 establishes nucleolar heterochromatin, and this activity is required for embryonic stem cell differentiation (2017), EMBO Rep., 18, 1248-1262 .
[Kim 2016] Kim, S.; Corvaglia, A.R.; Leo, S.; Cheung, A.; Francois, P. Characterization of RNA helicase CshA and its role in protecting mRNAs and small RNAs of Staphylococcus aureus strain Newman (2016), Infect. Immun., 84, 833-844 .
[Intile 2015] Intile, P.J.; Balzer, G.J.; Wolfgang, M.C.; Yahr, T.L. The RNA helicase DeaD stimulates ExsA translation to promote expression of the Pseudomonas aeruginosa type III secretion system (2015), J. Bacteriol., 197, 2664-2674 .
[Hashemi 2019] Hashemi, V.; Masjedi, A.; Hazhir-Karzar, B.; Tanomand, A.; Shotorbani, S.S.; Hojjat-Farsangi, M.; Ghalamfarsa, G.; Azizi, G.; Anvari, E.; Baradaran, B.; Jadidi-Niaragh, F. The role of DEAD-box RNA helicase p68 (DDX5) in the development and treatment of breast cancer (2019), J. Cell. Physiol., 234, 5478-5487 .
[Iwatani-Yoshihara 2017] Iwatani-Yoshihara, M.; Ito, M.; Klein, M.G.; Yamamoto, T.; Yonemori, K.; Tanaka, T.; Miwa, M.; Morishita, D.; Endo, S.; Tjhen, R.; Qin, L.; Nakanishi, A.; Maezaki, H.; Kawamoto, T. Discovery of allosteric inhibitors targeting the spliceosomal RNA helicase Brr2 (2017), J. Med. Chem., 60, 5759-5771 .
[Aryanpur 2019] Aryanpur, P.P.; Renner, D.M.; Rodela, E.; Mittelmeier, T.M.; Byrd, A.; Bolger, T.A. The DEAD-box RNA helicase Ded1 has a role in the translational response to TORC1 inhibition (2019), Mol. Biol. Cell, 30, 2171-2184 .
[De 2015] De, I.; Bessonov, S.; Hofele, R.; dos Santos, K.; Will, C.L.; Urlaub, H.; Luehrmann, R.; Pena, V. The RNA helicase Aquarius exhibits structural adaptations mediating its recruitment to spliceosomes (2015), Nat. Struct. Mol. Biol., 22, 138-144 .
[Gowravaram 2018] Gowravaram, M.; Bonneau, F.; Kanaan, J.; Maciej, V.D.; Fiorini, F.; Raj, S.; Croquette, V.; Le Hir, H.; Chakrabarti, S. A conserved structural element in the RNA helicase UPF1 regulates its catalytic activity in an isoform-specific manner (2018), Nucleic Acids Res., 46, 2648-2659 .
[Bobik 2017] Bobik, K.; McCray, T.N.; Ernest, B.; Fernandez, J.C.; Howell, K.A.; Lane, T.; Staton, M.; Burch-Smith, T.M. The chloroplast RNA helicase ISE2 is required for multiple chloroplast RNA processing steps in Arabidopsis thaliana (2017), Plant J., 91, 114-131 .
[Bennett 2018] Bennett, A.H.; ODonohue, M.F.; Gundry, S.R.; Chan, A.T.; Widrick, J.; Draper, I.; Chakraborty, A.; Zhou, Y.; Zon, L.I.; Gleizes, P.E.; Beggs, A.H.; Gupta, V.A. RNA helicase, DDX27 regulates skeletal muscle growth and regeneration by modulation of translational processes (2018), PLoS Genet., 14, e1007226 .
[Liu 2016] Liu, Y.; Tabata, D.; Imai, R. A cold-inducible DEAD-Box RNA helicase from Arabidopsis thaliana regulates plant growth and development under low temperature (2016), PLoS ONE, 11, e0154040 .
[Giraud 2015] Giraud, C.; Hausmann, S.; Lemeille, S.; Prados, J.; Redder, P.; Linder, P. The C-terminal region of the RNA helicase CshA is required for the interaction with the degradosome and turnover of bulk RNA in the opportunistic pathogen Staphylococcus aureus (2015), RNA Biol., 12, 658-674 .
[Xu 2017] Xu, L.; Wang, L.; Peng, J.; Li, F.; Wu, L.; Zhang, B.; Lv, M.; Zhang, J.; Gong, Q.; Zhang, R.; Zuo, X.; Zhang, Z.; Wu, J.; Tang, Y.; Shi, Y. Insights into the structure of dimeric RNA helicase CsdA and indispensable role of its C-terminal regions (2017), Structure, 25, 1795-1808.e5 .